Biosynthesis of siderophore group nonribosomal peptides in Candidatus Midichloria mitochondrii
Subsystem of Lesiczka2024 - Genome-scale Metabolic Model Midichloria mitochondrii (BioModels MODEL2404170001), a genome-scale metabolic model of Candidatus Midichloria mitochondrii. It holds 3 reactions and 1 gene.
The model assigns no subsystems; reactions are grouped by the KEGG pathway of their KEGG reaction, so a group may be only a fragment of its pathway.

reaction | equation | compartment | EC | gene rule | PMID
ICHORS: Isochorismate synthase | Chorismate <-> Isochorismate | cytosol | 5.4.4.2 | - | -
ICHORT: Isochorismatase | H2O + Isochorismate -> 2,3-Dihydro-2,3-dihydroxybenzoate + Pyruvate | cytosol | 3.3.2.1 | - | -
DHBD: 2,3-dihydro-2,3-dihydroxybenzoate dehydrogenase | 2,3-Dihydro-2,3-dihydroxybenzoate + NAD+ <-> 2,3-Dihydroxybenzoate + H+ + NADH | cytosol | 1.3.1.28 | Ir9_Mm_01271 | -